Protein glycosylation in Mycobacterium tuberculosis (strain ATCC 25618 / H37Rv)

Class: Protein modification

Member: Polyprenol-phosphate-mannose--protein mannosyltransferase, gene pmt (Rv1002c), UniProt P9WN05, EC 2.4.1.-
  Location: Cell membrane; Multi-pass membrane protein
  Function: Protein O-mannosyltransferase that catalyzes the transfer of a single mannose residue from a polyprenol phospho-mannosyl lipidic donor to the hydroxyl group of selected serine and threonine residues in acceptor proteins (PubMed:16081738, PubMed:37698262). Sec-translocation of the acceptor proteins is required for protein mannosylation, suggesting that O-mannosylation should affect only extracytoplasmic proteins (PubMed:16081738). Is crucial for virulence (PubMed:23550160, PubMed:32443484). It may play a role in adaptive regulation of the mannoproteome during host cell infection (PubMed:32443484).
  Function: Overexpression in M.smegmatis decreases the cell envelope permeability and promotes microbial biofilm formation (PubMed:34978741). It also inhibits the release of pro-inflammatory cytokines in serum and significantly promotes M.smegmatis survival in the lungs, spleens, livers and kidneys of infected mice (PubMed:34978741). Overexpression in M.bovis strain BCG, the only effective tuberculosis vaccine in common use, leads to a strain that secretes more glycosylated proteins, significantly enhancing macrophage activation and immune protection against M.tuberculosis (PubMed:38932351).
  Evidence for the pathway: experimental (PMID:16081738, PMID:23550160, PMID:37698262)
